MNXR171760: reaction in the MetaNetX namespace

Reaction: (9Z-octadecenoyl)-sn-glycero-3-phosphoethanolamine + CoA = (9Z)-octadecenoyl-CoA + sn-glycero-3-phosphoethanolamine
Not balanced or not checked.
Compounds:
- (9Z-octadecenoyl)-sn-glycero-3-phosphoethanolamine (MNXM1089612; chebi:145434), C5H12NO6P*2, charge 0, SMILES [*]OC[C@H](COP(=O)([O-])OCC[NH3+])O[*]
- CoA (MNXM727276; chebi:57287), C21H32N7O16P3S, charge -4, SMILES CC(C)(COP(=O)([O-])OP(=O)([O-])OC[C@H]1O[C@@H](N2C=NC3=C2N=CN=C3N)[C@H](O)[C@@H]1OP(=O)([O-])[O-])[C@@H](O)C(=O)NCCC(=O)NCCS
- (9Z)-octadecenoyl-CoA (MNXM1364155; chebi:57387), C39H64N7O17P3S, charge -4, SMILES CCCCCCCC/C=C\CCCCCCCC(=O)SCCNC(=O)CCNC(=O)[C@H](O)C(C)(C)COP(=O)([O-])OP(=O)([O-])OC[C@H]1O[C@@H](N2C=NC3=C2N=CN=C3N)[C@H](O)[C@@H]1OP(=O)([O-])[O-]
- sn-glycero-3-phosphoethanolamine (MNXM734941; chebi:143890), C5H14NO6P, charge 0, SMILES [NH3+]CCOP(=O)([O-])OC[C@H](O)CO

The same reaction in each source database:
- Rhea 62104: sn-glycero-3-phosphoethanolamine + (9Z)-octadecenoyl-CoA = (9Z-octadecenoyl)-sn-glycero-3-phosphoethanolamine + CoA
